Pathway: glycolysis
Organism: Caulobacter vibrioides (strain NA1000 / CB15N) (Caulobacter crescentus)

Class: Carbohydrate degradation

Sub-pathway: D-glyceraldehyde 3-phosphate and glycerone phosphate from D-glucose
Step 2 of 4: Glucose-6-phosphate isomerase, gene pgi (CCNA_00222), UniProt B8GY92, EC 5.3.1.9
  alpha-D-glucose 6-phosphate = beta-D-fructose 6-phosphate [RHEA:11816]
  Location: Cytoplasm
  Evidence for the pathway: by sequence model

Sub-pathway: pyruvate from D-glyceraldehyde 3-phosphate
Step 2 of 5: Phosphoglycerate kinase, gene pgk (CCNA_03359), UniProt B8H4J9, EC 2.7.2.3
  (2R)-3-phosphoglycerate + ATP = (2R)-3-phospho-glyceroyl phosphate + ADP [RHEA:14801]
  Location: Cytoplasm
  Evidence for the pathway: by sequence model
Step 3 of 5: 2,3-bisphosphoglycerate-dependent phosphoglycerate mutase, gene gpmA (CCNA_02344), UniProt B8GYN6, EC 5.4.2.11
  (2R)-2-phosphoglycerate = (2R)-3-phosphoglycerate [RHEA:15901]
  Evidence for the pathway: by sequence model
Step 4 of 5: Enolase, gene eno (CCNA_01795), UniProt B8GW68, EC 4.2.1.11
  (2R)-2-phosphoglycerate = phosphoenolpyruvate + H2O [RHEA:10164]
  Cofactors: Mg(2+)
  Location: Cytoplasm. Secreted. Cell surface
  Evidence for the pathway: by sequence model
